MNXR96434: Calcium transport via ABC system

Reaction: Ca(2+) [side 1] + H(+) [side 1] + ADP [side 1] + phosphate [side 1] = Ca(2+) [side 2] + ATP [side 1] + H2O [side 1]
Mass and charge balanced. Transport between compartments.
Compounds:
- Ca(2+) (MNXM128; chebi:29108), Ca, charge 2, SMILES [Ca+2]
- H(+) (MNXM1; mnx:PROTON), H, charge 1, SMILES [H+]
- ADP (MNXM40333; chebi:456216), C10H12N5O10P2, charge -3, SMILES NC1=NC=NC2=C1N=CN2[C@@H]1O[C@H](COP(=O)([O-])OP(=O)([O-])[O-])[C@@H](O)[C@H]1O
- phosphate (MNXM9; chebi:43474), HO4P, charge -2, SMILES [H]OP(=O)([O-])[O-]
- ATP (MNXM3; chebi:30616), C10H12N5O13P3, charge -4, SMILES NC1=NC=NC2=C1N=CN2[C@@H]1O[C@H](COP(=O)([O-])OP(=O)([O-])OP(=O)([O-])[O-])[C@@H](O)[C@H]1O
- H2O (WATER; mnx:WATER), H2O, charge 0, SMILES [H]O[H]
EC numbers: 3.6.3; 3.6.3.-; 3.6.3.8 (Transferred entry: 7.2.2.10)

The same reaction in each source database:
- BiGG CA2abc (Calcium transport via ABC system): ADP C10H12N5O10P2 [cytosol] + Calcium [cytosol] + H+ [cytosol] + Phosphate [cytosol] = ATP C10H12N5O13P3 [cytosol] + H2O H2O [cytosol] + Calcium [extracellular]
- BiGG CA2abcpp (Calcium transport via ABC system (periplasm)): ADP C10H12N5O10P2 [cytosol] + Calcium [cytosol] + H+ [cytosol] + Phosphate [cytosol] = ATP C10H12N5O13P3 [cytosol] + H2O H2O [cytosol] + Calcium [periplasm]
- ModelSEED rxn10447 (calcium transport via ABC system; CA2abc; TRANS-RXN-193.cd; TRANS-RXN-193.ce): H2O [inside] + ATP [inside] + Ca2+ [outside] = ADP [inside] + Phosphate [inside] + Ca2+ [inside] + H+ [inside]
- ModelSEED rxn27351 (TRANS-RXN-193.cd; TRANS-RXN-193.ce; calcium transport via ABC system): H2O [inside] + ATP [inside] + Ca2+ [outside] = ADP [inside] + Phosphate [inside] + Ca2+ [inside] + H+ [inside]
- ModelSEED rxn37862 (TRANS-RXN-193.ce; TRANS-RXN-193.cd; calcium transport via ABC system): H2O [inside] + ATP [inside] + Ca2+ [outside] = ADP [inside] + Phosphate [inside] + Ca2+ [inside] + H+ [inside]
- VMH CA2abc: Water [cytosol] + ATP [cytosol] + calcium(2+) [extracellular] => h [cytosol] + ADP [cytosol] + hydrogenphosphate [cytosol] + calcium(2+) [cytosol]
- VMH CA2abcpp: Water [cytosol] + ATP [cytosol] + calcium(2+) [periplasm] => h [cytosol] + ADP [cytosol] + hydrogenphosphate [cytosol] + calcium(2+) [cytosol]
